SynGO synapse annotation of Ptk2
Organism: Mus musculus
Type: Gene Ontology causal activity model
Rationale: Fig.1: "Disruption of FAK expression in 14 DIV hippocampal neurons promotes formation of new dendritic protrusions and elongation of existing ones" Fig.2: "FAK depletion affects dendritic spine morphology and synapses" Fig.3: "FAK depletion induces actin reorganization in 14 DIV hippocampal neurons." Fig.6: "Constitutively active FAK Y397E restores mature dendritic spine morphology disrupted by the inhibition of EphB2 receptor activity" 6/7/2018 Pim - The function of PTK2, FAK, FAK1 on spine morphology is shown to be mediated by cofilin, a protein that is known for its role in 'modification of postsynaptic actin cytoskeleton (GO:0098885)'.. Experimental description: - "Hippocampal neurons were harvested from E15-E16 fak conditional (Cre-loxP) KO mice (Beggs et al., 2003) and cultured as described above. " - Species of the over-expressed FAK is not stated in the paper.

Annotated activities:
1. activity of Ptk2 [cell-based assay, confocal microscopy, knockout, over expression analysis: PMID 19553453]
   part of: regulation of modification of postsynaptic actin cytoskeleton (occurs in glutamatergic synapse (part of hippocampal formation)) [PMID 19553453]

Gene products: Ptk2